Enzyme: enoyl-CoA hydratase 2
EC 4.2.1.119
Class: Lyases > Carbon-oxygen lyases > Hydro-lyases
Systematic name: (3R)-3-hydroxyacyl-CoA hydro-lyase
Also called: 2-enoyl-CoA hydratase 2; AtECH2; ECH2; MaoC; MFE-2; PhaJAc; D-3-hydroxyacyl-CoA hydro-lyase; D-specific 2-trans-enoyl-CoA hydratase

[Reaction]
* (3R)-3-hydroxyacyl-CoA = (2E)-2-enoyl-CoA + H2O

[Reactions in KEGG]
* (3R,6Z,9Z,12Z,15Z,18Z,21Z)-3-Hydroxytetracosahexaenoyl-CoA <=> (2E,6Z,9Z,12Z,15Z,18Z,21Z)-Tetracosaheptaenoyl-CoA + H2O (R07935)
* (3R,6Z,9Z,12Z,15Z,18Z)-3-Hydroxytetracosapentaenoyl-CoA <=> (2E,6Z,9Z,12Z,15Z,18Z)-Tetracosahexaenoyl-CoA + H2O (R07951)
* (3R)-3-Hydroxyacyl-CoA <=> trans-2,3-Dehydroacyl-CoA + H2O (R09698)

[Substrates]
* (3R)-3-hydroxyacyl-CoA

[Products]
* (2E)-2-enoyl-CoA; H2O

[Pathways]
* Biosynthesis of unsaturated fatty acids (map01040)
* Metabolic pathways (map01100)

[Comment]
* This enzyme catalyses a hydration step in peroxisomal beta-oxidation. The human multifunctional enzyme type 2 (MFE-2) is a 79000 Da enzyme composed of three functional units: (3R)-hydroxyacyl-CoA dehydrogenase, 2-enoyl-CoA hydratase 2 and sterol carrier protein 2-like units [1]. The enzymes from Aeromonas caviae [4] and Arabidopsis thaliana [5] are monofunctional enzymes. 2-Enoyl-CoA hydratase 3 from Candida tropicalis is a part from multifunctional enzyme type 2 [3].

[Orthologs]
* enoyl-CoA hydratase (phaJ, K19659)
* peroxisomal enoyl-CoA hydratase 2 (ECH2, K19658): Arabidopsis ECH2
* (3R)-3-hydroxyacyl-CoA dehydrogenase / 3a,7a,12a-trihydroxy-5b-cholest-24-enoyl-CoA hydratase / enoyl-CoA hydratase 2 (HSD17B4, K12405): human HSD17B4

[History]
* EC 4.2.1.119 created 2009

[References]
* Koski KM et al. Crystal structure of 2-enoyl-CoA hydratase 2 from human peroxisomal multifunctional enzyme type 2. J Mol Biol 345:1157-69 (2005) PMID:15644212
* Fukui T et al. Expression and characterization of (R)-specific enoyl coenzyme A hydratase involved in polyhydroxyalkanoate biosynthesis by Aeromonas caviae. J Bacteriol 180:667-73 (1998) PMID:9457873
* Koski MK et al. Crystallization and preliminary crystallographic data of 2-enoyl-CoA hydratase 2  domain of Candida tropicalis peroxisomal multifunctional enzyme type 2. Acta Crystallogr D Biol Crystallogr 59:1302-5 (2003) PMID:12832794
* Hisano T et al. Crystallization and preliminary X-ray analysis of (R)-specific enoyl-CoA hydratase from Aeromonas caviae involved in polyhydroxyalkanoate biosynthesis. Acta Crystallogr D Biol Crystallogr 57:145-7 (2001) PMID:11134939
* Goepfert S et al. Identification and functional characterization of a monofunctional peroxisomal enoyl-CoA hydratase 2 that participates in the degradation of even cis-unsaturated fatty acids in Arabidopsis thaliana. J Biol Chem 281:35894-903 (2006) PMID:16982622
* Engeland K and Kindl H. Evidence for a peroxisomal fatty acid beta-oxidation involving D-3-hydroxyacyl-CoAs. Characterization of two forms of hydro-lyase that convert D-(-)-3-hydroxyacyl-CoA into 2-trans-enoyl-CoA. Eur J Biochem 200:171-8 (1991) PMID:1879422
